Lipofectamine
Mus musculus, Comparative Toxicogenomics Database, MeSH C086724

Effects on cell and tissue processes:
- Lipofectamine results in increased regulation of cellular amino acid metabolic process, in Hepatocytes, Cells, Cultured (PMID 26233687)
- Lipofectamine results in increased regulation of lipid metabolic process, in Hepatocytes, Cells, Cultured (PMID 26233687)
- [Lipofectamine results in increased regulation of lipid metabolic process] which results in increased abundance of Cholesterol Esters, in Hepatocytes, Cells, Cultured (PMID 26233687)
- [Lipofectamine results in increased regulation of lipid metabolic process] which results in increased abundance of Triglycerides, in Hepatocytes, Cells, Cultured (PMID 26233687)
